SNTA1
Organism: Homo sapiens
Identifier: Q13424
Protein name: Alpha-1-syntrophin

Regulation collected from pathway and interaction resources:
1. MAPK12 (Mitogen-activated protein kinase 12) activates SNTA1 [DOMINO, HPRD, HPRD-phos, Lit-BM-17, PhosphoNetworks, PhosphoPoint, PhosphoSite, REACH, RLIMS-P, SIGNOR, SPIKE, Wang, iPTMnet, phosphoELM; PMID 10212242, 18669648, 19413330, 20068231, 17081983]
2. ERBB2 (Receptor tyrosine-protein kinase erbB-2) activates SNTA1 [CA1, Cui2007, Wang; PMID 10725395]
3. MAPK10 (Mitogen-activated protein kinase 10) acts on SNTA1 [HPRD, NetworKIN, PhosphoSite, phosphoELM; PMID 17570479]
4. MAST1 (Microtubule-associated serine/threonine-protein kinase 1) acts on SNTA1 [HPRD, PhosphoPoint; PMID 10404183]
5. Signalling regulators without a cited paper, each activates SNTA1: FGFR1, FLG, NTRK1 [KEGG]
6. Signalling regulators without a cited paper, each acts on SNTA1: MAPK1, MAPK15, MAPK3, MAPK4, MAPK6, MAPK7, MAPK8, MAPK9, NLK [HPRD, PhosphoSite, phosphoELM]
7. Phosphorylation at Ser193 by MAPK12 [HPRD, KEA, PhosphoNetworks, PhosphoSite, REACH, SIGNOR, phosphoELM; PMID 10212242, 18669648, 19413330, 17081983]; MAPK10 [HPRD, KEA, PhosphoSite, phosphoELM; PMID 17570479]; MAPK3 [HPRD, PhosphoSite, phosphoELM]; MAPK1 [HPRD, PhosphoSite, phosphoELM]; MAPK6 [HPRD, PhosphoSite, phosphoELM]; MAPK4 [HPRD, PhosphoSite, phosphoELM]; MAPK7 [HPRD, PhosphoSite, phosphoELM]; MAPK15 [HPRD, PhosphoSite, phosphoELM]; MAPK8 [HPRD, PhosphoSite, phosphoELM]; MAPK9 [HPRD, PhosphoSite, phosphoELM]; NLK [HPRD, PhosphoSite, phosphoELM]
8. Phosphorylation at Ser201 by MAPK12 [HPRD, KEA, PhosphoNetworks, PhosphoSite, RLIMS-P, SIGNOR, phosphoELM; PMID 10212242, 20068231]; MAPK3 [HPRD, PhosphoSite, phosphoELM]; MAPK1 [HPRD, PhosphoSite, phosphoELM]; MAPK6 [HPRD, PhosphoSite, phosphoELM]; MAPK4 [HPRD, PhosphoSite, phosphoELM]; MAPK7 [HPRD, PhosphoSite, phosphoELM]; MAPK15 [HPRD, PhosphoSite, phosphoELM]; MAPK8 [HPRD, PhosphoSite, phosphoELM]; MAPK9 [HPRD, PhosphoSite, phosphoELM]; MAPK10 [HPRD, PhosphoSite, phosphoELM]; NLK [HPRD, PhosphoSite, phosphoELM]
9. Binding partners, no direction known: ABCA1 [HPRD, Lit-BM-17, SPIKE; PMID 14722086, 16192274, 16192269, 17145710]; ADRA1D [HINT, HPRD, InnateDB, IntAct; PMID 15123239, 16533813, 18468998, 26617989, 27382054]; DMD [BioGRID, HINT, HPRD, IntAct; PMID 7890602, 10747910, 33961781, 9356463, 11571312]; DTNA [HINT, HPRD, SPIKE; PMID 10747910, 9356463, 11069112, 12206805, 16713569]; GLS [HPRD, Lit-BM-17; PMID 11163757]; GUCY1A2 [HINT, InnateDB; PMID 15123239, 30126976]; MED8 [HPRD, SPIKE; PMID 16169070]; SLC16A7 [HINT, InnateDB; PMID 15123239, 30126976]; TGFA [HINT, HPRD, InnateDB; PMID 10230395, 15123239]; UTRN [DIP, HINT, HPRD; PMID 8576247, 35271311]; XRCC6 [HPRD, SPIKE; PMID 16169070]

Intercellular roles and location: intracellular, plasma membrane